Reaction: 3-sn-phosphatidate phosphohydrolase
KEGG reaction R06521

Equation:
Sphingosine 1-phosphate + H2O <=> Sphingosine + Orthophosphate

Compounds:
  H2O (C00001, H2O)
  Orthophosphate (C00009, H3PO4)
  Sphingosine (C00319, C18H37NO2)
  Sphingosine 1-phosphate (C06124, C18H38NO5P)

Substrate-product pairs:
  Sphingosine / Sphingosine 1-phosphate (RC00017)

Pathways:
  Sphingolipid metabolism (map00600)
  Metabolic pathways (map01100)

Enzymes:
  phosphatidate phosphatase (EC 3.1.3.4)
  (EC 3.1.3.-)

Orthologs:
  phospholipid phosphatase (PLPP1_2_3, K01080): human PLPP1, PLPP2, PLPP3
  sphingosine-1-phosphate phosphatase 1 (SGPP1, K04716): human SGPP1
  sphingosine-1-phosphate phosphotase 2 (SGPP2, K04717): human SGPP2

Comment:
  phosphohydrolase

Cross-references:
  RHEA: 27521
